# melatonin
Type: small molecule
Organism: Homo sapiens
Identifier: CHEBI:16796

Curated causal relations that act on it:
ASMT (Acetylserotonin O-methyltransferase) up-regulates the quantity of melatonin (small molecule) by chemical modification.
  Evidence (PMID 22775292; in vitro): Here, we present the X-ray crystal structure of human N-acetyl serotonin methyltransferase (ASMT), the last enzyme of the melatonin biosynthesis pathway. Melatonin synthesis requires serotonin, which is first acetylated by the arylalkylamine N-acetyltransferase (AA-NAT) to produce N-acetyl serotonin (NAS) (Fig. 1A). Then, acetyl serotonin methyltransferase (ASMT, also known as hydroxyindole O-methyltransferase or HIOMT) produces melatonin by transferring a methyl group from the cofactor S-adenosyl-L-methionine (SAM) to NAS